Reaction: Chondroitin sulfate + UDP-N-acetyl-D-galactosamine <-> UDP + Unknown (SABIO-RK)

Homo sapiens: N-acetylgalactosaminyl-proteoglycan 3-beta-glucuronosyltransferase (EC 2.4.1.226), CHSY3 (Q70JA7). Source: Chondroitin sulfate synthase-3. Molecular cloning and characterization (PMID 12907687).
  UDP-N-acetyl-D-galactosamine + Chondroitin sulfate => Unknown + UDP; pH 5.8; Km(UDP-N-acetyl-D-galactosamine) 0.000221 M
Homo sapiens: N-acetylgalactosaminyl-proteoglycan 3-beta-glucuronosyltransferase (EC 2.4.1.226), CHSY1 (Q86X52). Source: Chondroitin sulfate synthase-3. Molecular cloning and characterization (PMID 12907687).
  UDP-N-acetyl-D-galactosamine + Chondroitin sulfate => Unknown + UDP; pH 5.8; Km(UDP-N-acetyl-D-galactosamine) 0.000167 M